Organism: Acidothermus cellulolyticus (strain ATCC 43068 / DSM 8971 / 11B)

Sub-pathway: dUMP from dCTP
Step 1 of 1: dCTP deaminase, dUMP-forming, gene dcd (Acel_2112), UniProt A0LWS4, EC 3.5.4.30
  dCTP + 2 H2O = dUMP + NH4(+) + diphosphate [RHEA:19205]
  Function: Bifunctional enzyme that catalyzes both the deamination of dCTP to dUTP and the hydrolysis of dUTP to dUMP without releasing the toxic dUTP intermediate.
  Evidence for the pathway: by sequence model

Pathway: dUMP biosynthesis (pyrimidine metabolism) in Acidothermus cellulolyticus (strain ATCC 43068 / DSM 8971 / 11B).
